Operon: omrB
Species: Escherichia coli K-12 MG1655
Database: RegulonDB 14.5
Location: 2976304-2976385, reverse strand
Promoter sequences: the transcription start is the capital letter

Genes in order:
1. omrB (b4445): small regulatory RNA OmrB

Transcription units:
- omrB, from promoter omrBp, start 0 from omrB, sequence cgaaacgctgttgcgattgaccgctggtggcgtttggcttcaggttgctaaagtggtgatCccagaggtattgataggtga; activated by OmpR-P. Strong evidence, PMID 14602901, 31540875.
